Glycine cleavage system
Homo sapiens, MitoCarta3.0 (Rath et al. 2021, PMID:33174596)

Parent terms: is a Amino acid metabolism

Members (4):
- GLDC (glycine decarboxylase): (matrix)
- GCSH (glycine cleavage system protein H): (matrix)
- DLD (dihydrolipoamide dehydrogenase): (matrix)
- AMT (aminomethyltransferase): (matrix)
